Reaction: Wogonin + UDP-D-glucuronate <-> UDP + Oroxindin (SABIO-RK)
MetaNetX Reaction: MNXR118504
Rhea Reaction: 28323 28324 28322 28325
MetaCyc Reaction: RXN-14060

Scutellaria baicalensis: baicalein 7-O-glucuronosyltransferase (EC 2.4.1.253), UBGAT-I (Q76MR7). Source: Purification and characterization of UDP-glucuronate: baicalein 7-O-glucuronosyltransferase from Scutellaria baicalensis Georgi. cell suspension cultures (PMID 10724177).
  Wogonin + UDP-D-glucuronate => Oroxindin + UDP; rate law Michaelis-Menten; pH 7.5, 37 °C; concentration(UDP-D-glucuronate) 0.0005 M, Km(Wogonin) 0.0001065 ± 2.47e-05 M, concentration(Wogonin) 0 to 0.00016 M, Vmax/Km(Wogonin) 1.71 katal M^-1 g^-1, Vmax 0.000182 ± 9.4e-06 katal l^-1